IGF2R-SCARB2 complex
Homo sapiens, CORUM

Results show that a single N325Q mutation, which ablates the mannose 6-phosphate attached to this residue, abolishes the interaction between the mannose 6-phosphate receptor (IGF2R; CI-MPR) and SCARB2 (LIMP-2).

Synonyms: MPR-LIMP2 complex
Functions: lysosomal transport
Cell line: COS-7 cells
Purification: fluorescent resonance energy transfer
Reference: PMID 25027712

Subunits (2):
- IGF2R (insulin like growth factor 2 receptor): Cation-independent mannose-6-phosphate receptor
- SCARB2 (scavenger receptor class B member 2): Lysosome membrane protein 2
